TFEC (transcription factor EC)
Signalling relations curated in SPIKE. Organism: Homo sapiens.

Interacts with: TFEB (IP) [PMID 16189514]; MITF (IP) [PMID 16189514]